4-(4-guanidinobenzoyloxy)phenylacetic acid
Mus musculus, Comparative Toxicogenomics Database, MeSH C045130

Effects on cell and tissue processes:
- 4-(4-guanidinobenzoyloxy)phenylacetic acid results in decreased eating behavior (PMID 30920846)
